Target: Endothelin-converting enzyme 2
Class: enzyme
Family: M13: Neprilysin
Genes: human ECE2; mouse Ece2; rat Ece2

Ligands:
- S136492 (inhibitor, inhibition, selective; pIC50 5.3; human; PMID 18507370)
- compound 1 [PMID: 18507370] (inhibitor, inhibition, selective; pIC50 5.2; human; PMID 18507370)

Rank order of potency: endothelin-1, endothelin-2, endothelin-3 (Human)